MNXR161966: Phospholipid: diacylglycerol acyltransferase (16:0/20:5(5Z,8Z,11Z,14Z,17Z)/16:0)

Reaction: 1,2-Diacyl-sn-glycerol(16:0/20:5(5Z,8Z,11Z,14Z,17Z)) (MNXM1091517) + Phosphatidylcholine(16:1(9Z)/16:0) (MNXM1093734) = 1-16:1(9Z)-2-lysophosphatidylcholine (MNXM1091650) + Triacylglycerol (16:0/20:5(5Z,8Z,11Z,14Z,17Z)/16:0) (MNXM1094180)
Not balanced or not checked.
Compounds:
- 1,2-Diacyl-sn-glycerol(16:0/20:5(5Z,8Z,11Z,14Z,17Z)) (MNXM1091517; biggM:12dgr160205n3)
- Phosphatidylcholine(16:1(9Z)/16:0) (MNXM1093734; biggM:pc1619Z160)
- 1-16:1(9Z)-2-lysophosphatidylcholine (MNXM1091650; biggM:1agpc161)
- Triacylglycerol (16:0/20:5(5Z,8Z,11Z,14Z,17Z)/16:0) (MNXM1094180; biggM:tag160205n3160)

The same reaction in each source database:
- BiGG PLDAGAT_PALM_EPA_PALM_PC_3_c (Phospholipid: diacylglycerol acyltransferase (16:0/20:5(5Z,8Z,11Z,14Z,17Z)/16:0)): 1-16:1(9Z)-2-lysophosphatidylcholine + Triacylglycerol (16:0/20:5(5Z,8Z,11Z,14Z,17Z)/16:0) = 1,2-Diacyl-sn-glycerol(16:0/20:5(5Z,8Z,11Z,14Z,17Z)) + Phosphatidylcholine(16:1(9Z)/16:0)
